A KEGG ortholog group

Functional classification:
KEGG Orthology (KO) > Brite Hierarchies > Protein families: genetic information processing > Transcription factors
Transcription factors > Prokaryotic type > Helix-turn-helix > Other families

The ortholog described above: arginine utilization regulatory protein
KEGG ortholog K06714
Symbol: rocR

Genes in model organisms:
Bacillus subtilis subsp. subtilis 168: rocR
Pseudomonas aeruginosa PAO1: PA1196

Cross-references:
COG: COG3829

References:
Gardan R et al. Expression of the rocDEF operon involved in arginine catabolism in Bacillus subtilis. J Mol Biol 249:843-56 (1995) PMID:7540694
